Organism: Mus musculus
Source: miRTarBase
Content: experimentally tested microRNA to target interactions; genes are those of the organism named

Weak evidence from HITS-CLIP, PMID 21258322 (5):
- Ap1s3 (adaptor-related protein complex AP-1, sigma 3)
- Ifnar1 (interferon (alpha and beta) receptor 1)
- Mmp25 (matrix metallopeptidase 25)
- Ptk6 (PTK6 protein tyrosine kinase 6)
- Scfd2 (Sec1 family domain containing 2)

Weak evidence from HITS-CLIP, PMID 23142080 (4):
Aass, Cd69, Klhl31, Npas3

Weak evidence from HITS-CLIP, PMID 23597149 (1):
Pigr

Weak evidence from HITS-CLIP, PMID 25083871 (12):
Sgpp1, Zmiz1, Crkl, Ube2g1, Mocs3, Ifit1, Copz1, Psat1, Utp4, Sox14, Gm5464, 6030458C11Rik

microRNA: mmu-miR-1953
